Text mining of the figure suggests these Homo sapiens genes: CDH1, CTNNB1, JUP, RARA, PML, CDKN1B, CDK2

Caption: Suggested PML/RARA-related signaling pathway that leads to cell proliferation and the evasion of apoptosis. The PML/RARA oncoprotein is active when interacting with JUP, and in-turn interacts with CTNNB1. CTNNB1 is active in the cellular membrane or in its free form in the cytosol. CTNNB1 is internalized into the nucleus by TCF/LEF, leading to cell proliferation or evasion of apoptosis. For cell proliferation, the TCF/LEF protein activates c-Myc which then interacts with CKS1. CKS1 then activates SKP1/2, which in-turn inhibits the function of CDKN1B and CDK2/cyclin E. Active Rb inhibits E2F, which promotes the constant proliferation of immature promyelocytes. For the evasion of apoptosis, TCF/LEF activates survivin to inhibit the function of CAS9/3. PML, promyelocytic leukemia; RARA, retinoic acid receptor α; JUP, junction plakoglobin; CDH1, cadherin 1; CTNNB1, catenin β 1; TCF/LEF, T-cell factor/lymphoid enhancer factor; survivin, surviving, baculoviral IAP repeat-containing protein 5; CAS, caspase; c-Myc, Myc proto-oncogene protein; CKS1, cyclin-dependent kinase regulatory subunit 1; SKP, S-phase kinase-associated protein; CDKN1B, cyclin-dependent kinase inhibitor 1B; CDK2, cyclin-dependent kinase 2; Cyclin E, cyclin-dependent kinase E; Rb, retinoblastoma-associated protein; E2F, transcription factor E2F1. Created with BioRender.com (2020)
Paper: Acute promyelocytic leukemia with PML/RARA (bcr1, bcr2 and bcr3) transcripts in a pediatric patient. Jennifer Santana-Hernández, et al. Oncol Lett. 2024 Mar;27(3). PMC10831402, F2
Pathway figure: Suggested PML/RARA-related signaling pathway that leads to cell proliferation and the evasion of apoptosis
